smyd1a (ZFIN:ZDB-GENE-030131-9825)
GO-CAM causal activity model. Organism: Danio rerio.

Annotated activities:
- smyd1a acts causally upstream of or within thigmotaxis [mutant phenotype: PMID 29331378]
- smyd1a acts causally upstream of or within sarcomere organization [genetic interaction: PMID 24466251]
- smyd1a acts causally upstream of or within skeletal muscle fiber development [mutant phenotype: PMID 30817176]
- smyd1a acts causally upstream of or within skeletal muscle thin filament assembly [genetic interaction: PMID 24466251]
- smyd1a acts causally upstream of or within skeletal myofibril assembly [mutant phenotype: PMID 29331378]
- smyd1a acts causally upstream of or within skeletal muscle myosin thick filament assembly [genetic interaction: PMID 24466251]
Other statements:
- smyd1a (located in M band) [direct assay: PMID 29331378]